# Thiophanate
KEGG compound C18918

Properties:
Formula: C14H18N4O4S2
Exact mass: 370.0769
Mol weight: 370.45

Classification:
Pesticides > Obsolete pesticides > Fungicides > Carbamate fungicides

Cross-references:
CAS: 23564-06-9
PubChem: 124489590
ChEBI: 82060
